MNXR117237: reaction in the MetaNetX namespace

Reaction: 4alpha-hydroxymethyl-stigmasta-7,24(24(1))-dien-3beta-ol + 2 an oxidized b-type cytochrome + H2O = (Z)-24-ethylidenelophenol + 2 a reduced b-type cytochrome + O2
Not balanced or not checked.
Compounds:
- 4alpha-hydroxymethyl-stigmasta-7,24(24(1))-dien-3beta-ol (MNXM10264; chebi:142928), C30H50O2, charge 0, SMILES C/C=C(/CC[C@@H](C)[C@H]1CC[C@H]2C3=CC[C@H]4[C@H](CO)[C@@H](O)CC[C@]4(C)[C@H]3CC[C@]12C)C(C)C
- an oxidized b-type cytochrome (MNXM726594; metacycM:Cytochromes-B-Oxidized), C34H30FeN4O4*, charge -1, SMILES [*][Fe-]123N4C5=CC6=[N+]1C(=CC1=C(C=C)C(C)=C(C=C7C(C)=C(CCC(=O)[O-])C(=[N+]72)C=C4C(CCC(=O)[O-])=C5C)N13)C(C)=C6C=C
- H2O (WATER; mnx:WATER), H2O, charge 0, SMILES [H]O[H]
- (Z)-24-ethylidenelophenol (MNXM1371337; chebi:33203), C30H50O, charge 0, SMILES C/C=C(/CC[C@@H](C)[C@H]1CC[C@H]2C3=CC[C@H]4[C@H](C)[C@@H](O)CC[C@]4(C)[C@H]3CC[C@]12C)C(C)C
- a reduced b-type cytochrome (MNXM726611; metacycM:Cytochromes-B-Reduced), C34H30FeN4O4*, charge -2, SMILES [*][Fe-2]123N4C5=CC6=[N+]1C(=CC1=C(C=C)C(C)=C(C=C7C(C)=C(CCC(=O)[O-])C(=[N+]72)C=C4C(CCC(=O)[O-])=C5C)N13)C(C)=C6C=C
- O2 (MNXM735438; chebi:15379), O2, charge 0, SMILES O=O

The same reaction in each source database:
- MetaCyc RXN-11935: (24Z)-24-ethylidenelophenol + 2 a ferrocytochrome b5 + dioxygen + 2 H+ => (24Z)-4alpha-hydroxymethyl-stigmasta-7,24(241)-dien-3beta-ol + 2 a ferricytochrome b5 + H2O
